ICOSLG
Organism: Homo sapiens

Complexes listed under this subunit:
- ICOSLG x2 [PDB; PDB:6x4t]
- ICOSLG, ICOS [PDB; PDB:6x4g]